Receptor: Osmr
Organism: Mus musculus
Protein name: Oncostatin-M-specific receptor subunit beta

Ligands in cell-cell communication lists:
1. Osm (Oncostatin-M): listed by Baccin 2020, Cain 2020, CellTalkDB, ConnectomeDB2025, Ding 2016, NicheNet v1, Skelly 2018, Yuzwa 2016; inferred from the human pair; Cytokine; secreted ligand; curators' verdict: correct; PMID 20051625, 10997905, 8999038
2. Il31 (Interleukin-31): listed by Baccin 2020, Cain 2020, CellTalkDB, ConnectomeDB2025, NicheNet v1, Skelly 2018; inferred from the human pair; Interleukin; secreted ligand; curators' verdict: not expressed; PMID 15184896
3. Lama1 (Laminin subunit alpha-1): listed by NicheNet v1; predicted